Effects of HP on HCFs
Hydrostatic pressure suppresses fibrotic changes via Akt/GSK‐3 signaling in human cardiac fibroblasts. Ryo Tanaka, et al. Physiol Rep. 2018 May;6(9):e13687. PMC5932570, F7

Proposed mechanism of effects of HP on HCFs. HP acts on apelin receptor to suppress the tissue healing response via the PI3K/Akt pathway.

Automatic matches of the figure's words to Homo sapiens gene names (unchecked): AIMP2
